rocR
Bacillus subtilis 168, DBTBS 4.1

Genes
Genes Synonyms Direction Genome position Function COG ID
rocR
+ 4145747..4147132 COG3829KT

Operon evidence: Northern blotting; upstream and downstream genes are on the opposite strand
Reference: BSORF

Promoters

Binding factor Regulation Location Absolute position Binding seq.(cis-element) Experimental evidence
RocR Negative -50:-30 4145663..4145683 AGTGCAAAATTCTTTTGCATA Gardan R, et al. (1995): DB PE RG
SigA Promoter -45:+4 4145668..4145716 AAAATTCTTTTGCATATCCTCTCCGTTTTTTTATAAAATAGAAGCAATA Gardan R, et al. (1995): PE

Terminator

Terminator sequence Absolute position Position from stop codon Free energy [kcal/mol] Downstream of
TTCAACTGAACGGGCGTGACCCCTGTTCAGTTTTTTTTGCATATC
     >>>>>>>>>       <<<<<<<<<
4147493..4147517
361..385
-13.6
rocR
